neflb (ZFIN:ZDB-GENE-060312-44)
Organism: Danio rerio
Type: Gene Ontology causal activity model

Annotated activities:
- neflb acts causally upstream of or within spinal cord development [mutant phenotype: PMID 30569449]
- neflb acts causally upstream of or within negative regulation of neuron apoptotic process [mutant phenotype: PMID 30569449]
- neflb acts causally upstream of or within hindbrain development [mutant phenotype: PMID 30569449]